MNXR181425: alcohol dehydrogenase [NAD(P)+]

Reaction: H(+) + NADPH + (11R)-dihydroartemisinic aldehyde = (2-trans,6-cis)-farnesol + NADP(+)
Mass and charge balanced.
Compounds:
- H(+) (MNXM1; mnx:PROTON), H, charge 1, SMILES [H+]
- NADPH (MNXM738702; chebi:57783), C21H26N7O17P3, charge -4, SMILES NC(=O)C1=CN([C@@H]2O[C@H](COP(=O)([O-])OP(=O)([O-])OC[C@H]3O[C@@H](N4C=NC5=C4N=CN=C5N)[C@H](OP(=O)([O-])[O-])[C@@H]3O)[C@@H](O)[C@H]2O)C=CC1
- (11R)-dihydroartemisinic aldehyde (MNXM9378; chebi:64691), C15H24O, charge 0, SMILES CC1=C[C@H]2[C@@H](CC1)[C@H](C)CC[C@H]2[C@@H](C)C=O
- (2-trans,6-cis)-farnesol (MNXM30559; chebi:35966), C15H26O, charge 0, SMILES CC(C)=CCC/C(C)=C\CC/C(C)=C/CO
- NADP(+) (MNXM5; chebi:58349), C21H25N7O17P3, charge -3, SMILES NC(=O)C1=CC=C[N+]([C@@H]2O[C@H](COP(=O)([O-])OP(=O)([O-])OC[C@H]3O[C@@H](N4C=NC5=C4N=CN=C5N)[C@H](OP(=O)([O-])[O-])[C@@H]3O)[C@@H](O)[C@H]2O)=C1
EC numbers: 1.1.1.71 (alcohol dehydrogenase [NAD(P)(+)])

The same reaction in each source database:
- ModelSEED rxn36092 (alcohol dehydrogenase [NAD(P)+]; ALCOHOL-DEHYDROGENASE-NADP+-RXN.c.metaexp.CPD-7558_CPD-9102_NADP_NADPH; alcohol dehydrogenase [NAD(P)]; alcohol:NAD(P)+ oxidoreductase; aldehyde reductase (NADPH/NADH); retinal reductase): NADP + (2E,6Z)-3,7,11-trimethyldodeca-2,6,10-trien-1-ol = NADPH + H+ + (11R)-dihydroartemisinic aldehyde
